# SNX25
Organism: Homo sapiens

Complexes listed under this subunit:
1. SNX25 x2 [PDB; PDB:7sr1, PDB:7sr2]